MNXR195682: 4-coumarate--CoA ligase

Reaction: diphosphate (MNXM11) + cinnamoyl-CoA (MNXM1372621) + AMP (MNXM728294) = (E)-cinnamate (MNXM1371727) + 4 H(+) (MNXM1) + ATP (MNXM3) + CoA (MNXM727276)
Mass and charge balanced.
EC numbers: 6.2.1.12 (4-coumarate--CoA ligase)

The same reaction in each source database:
- SABIO-RK 2225: ATP + Coenzyme A + trans-Cinnamate = Diphosphate + AMP + Cinnamoyl-CoA
